Automatic matches of the figure's words to Homo sapiens gene names (unchecked): TLR4, EPHA2, IL1B

Caption: . The effects of ephrinA1-mediated activation of EphA2 on the phosphoinositide 3-kinase (PI3K)/Akt signaling pathways in lipopolysaccharide (LPS)-induced lung injury. EphA2-ephrinA1 signaling may contribute to the development of LPS-induced lung injury. Exposure to LPS resulted in activation of the EphA2-ephrinA1 and PI3K/Akt/nuclear factor κB (NF-κB) signaling pathway. EphA2 monoclonal antibody-induced inhibition of EphA2 signaling resulted in decreased PI3K/Akt/NF-κB-dependent inflammatory processes. These results suggested crosstalk between EphA2 signaling and PI3K/Akt/NF-κB signaling in LPS-induced lung injury. TNF-α: tumor necrosis factor α; IL: interleukin.
Paper: EphA2 Receptor Signaling Mediates Inflammatory Responses in Lipopolysaccharide-Induced Lung Injury. Ji Young Hong, et al. Tuberc Respir Dis (Seoul). 2015 Jul;78(3):218-226. PMC4499589, Figure 7
Pathway figure: EphA2 Receptor Signaling Mediates Inflammatory Responses in Lipopolysaccharide-Induced Lung Injury
